MNXR132549: leukotriene-A4 hydrolase

Reaction: leukotriene A4 (MNXM1371766) + H2O (WATER) = 5S,6S-Dihydroxy-7,9-trans-11,14-cis-eicosatetraenoic acid (MNXM166599)
Not balanced or not checked.
Compounds:
- leukotriene A4 (MNXM1371766; chebi:57463), C20H29O3, charge -1, SMILES CCCCC/C=C\C/C=C\C=C\C=C\[C@@H]1O[C@H]1CCCC(=O)[O-]
- H2O (WATER; mnx:WATER), H2O, charge 0, SMILES [H]O[H]
- 5S,6S-Dihydroxy-7,9-trans-11,14-cis-eicosatetraenoic acid (MNXM166599; sabiorkM:29745)
EC numbers: 3.3.2.6 (leukotriene-A4 hydrolase)

The same reaction in each source database:
- SABIO-RK 14022: H2O + Leukotriene A4 = 5S,6S-Dihydroxy-7,9-trans-11,14-cis-eicosatetraenoic acid
